# Trifunctional enzyme, mitochondrial

Organism: Homo sapiens

## Reactions catalysed
3-Hydroxyhexanoyl-CoA + NAD <=> 3-Oxohexanoyl-CoA + NADH + Hydrogen Ion
Acetyl-CoA + Hexanoyl-CoA <=> 3-Oxooctanoyl-CoA + Coenzyme A
3-Hydroxyoctanoyl-CoA + NAD <=> 3-Oxooctanoyl-CoA + Hydrogen Ion + NADH
3-Hydroxyoctanoyl-CoA <=> (2E)-Octenoyl-CoA + Water
Octanoyl-CoA + Acetyl-CoA <=> 3-Oxodecanoyl-CoA + Coenzyme A
3-Hydroxydecanoyl-CoA + NAD <=> 3-Oxodecanoyl-CoA + Hydrogen Ion + NADH
3-Hydroxydecanoyl-CoA <=> (2E)-Decenoyl-CoA + Water
Decanoyl-CoA + Acetyl-CoA => 3-Oxododecanoyl-CoA + Coenzyme A
3-Hydroxydodecanoyl-CoA + NAD <=> 3-Oxododecanoyl-CoA + NADH + Hydrogen Ion
3-Hydroxydodecanoyl-CoA <=> (2E)-Dodecenoyl-CoA + Water
Lauroyl-CoA + Acetyl-CoA => 3-Oxotetradecanoyl-CoA + Coenzyme A
3-Hydroxytetradecanoyl-CoA + NAD <=> 3-Oxotetradecanoyl-CoA + NADH + Hydrogen Ion
3-Hydroxytetradecanoyl-CoA <=> (2E)-Tetradecenoyl-CoA + Water
Tetradecanoyl-CoA  + Acetyl-CoA <=> 3-Oxohexadecanoyl-CoA + Coenzyme A
3-Hydroxyhexadecanoyl-CoA + NAD <=> 3-Oxohexadecanoyl-CoA + NADH + Hydrogen Ion
3-Hydroxyhexadecanoyl-CoA <=> (2E)-Hexadecenoyl-CoA + Water
3-Hydroxybutyryl-CoA + NAD <=> Acetoacetyl-CoA + NADH + Hydrogen Ion
(2E)-Octadecenoyl-CoA + Water => (S)-Hydroxyoctadecanoyl-CoA
(S)-Hydroxyoctadecanoyl-CoA + NAD => 3-Oxooctadecanoyl-CoA + NADH + Hydrogen Ion
3-Oxooctadecanoyl-CoA + Coenzyme A => Palmityl-CoA + Acetyl-CoA
3-Hydroxyvalproic acid CoA => Propionyl-CoA
3-Hydroxyvalproic acid CoA => Pentanoyl-CoA

## Subunits
Trifunctional enzyme subunit alpha, mitochondrial (HADHA, UniProt P40939), 4 copies, EC 4.2.1.17; 1.1.1.211. Bifunctional subunit.
Trifunctional enzyme subunit beta, mitochondrial (HADHB, UniProt P55084), 4 copies, EC 2.3.1.16